Reaction catalysed:
- creatine + ATP = N-phosphocreatine + ADP + H(+)
Rhea reactions: creatine + ATP = N-phosphocreatine + ADP + H(+) (RHEA:17157)

Swiss-Prot proteins (34 in 14 organisms):
- Bos taurus (Bovine): CKB (Q5EA61), CKM (Q9XSC6), CKMT2 (Q3ZBP1), CKMT1 (Q9TTK8)
- Canis lupus familiaris (Dog) (Canis familiaris): CKB (P05124), CKM (P05123)
- Gallus gallus (Chicken): CKB (P05122), CKM (P00565), CKMT2 (P11009), CKMT1 (P70079)
- Homo sapiens (Human): CKB (P12277), CKM (P06732), CKMT2 (P17540), CKMT1A (P12532)
- Mus musculus (Mouse): Ckb (Q04447), Ckm (P07310), Ckmt2 (Q6P8J7), Ckmt1 (P30275)
- Oncorhynchus mykiss (Rainbow trout) (Salmo gairdneri): tck1 (P24722)
- Oryctolagus cuniculus (Rabbit): CKB (P00567), CKM (P00563), CKMT2 (O77814)
- Pongo abelii (Sumatran orangutan) (Pongo pygmaeus abelii): CKMT2 (Q5R7B5)
- Rattus norvegicus (Rat): Ckb (P07335), Ckm (P00564), Ckmt2 (P09605), Ckmt1 (P25809)
- Squalus acanthias (Spiny dogfish): P26460
- Strongylocentrotus purpuratus (Purple sea urchin): P18294
- Sus scrofa (Pig): CKB (Q29594), CKM (Q5XLD3), CKMT1 (Q29577)
- Tetronarce californica (Pacific electric ray) (Torpedo californica): P04414
- Torpedo marmorata (Marbled electric ray): P00566

This is EC 2.7.3.2, creatine kinase.
Class: Transferases (EC 2.-.-.-) > Transferring phosphorus-containing groups (EC 2.7.-.-) > Phosphotransferases with a nitrogenous group as acceptor (EC 2.7.3.-)
Comments:
- N-Ethylglycocyamine can also act as acceptor.
